MNXR161104: Phospholipid: diacylglycerol acyltransferase (20:5(5Z,8Z,11Z,14Z,17Z)/20:5(5Z,8Z,11Z,14Z,17Z)/22:6(4Z,7Z,10Z,13Z,16Z,19Z))

Reaction: 1,2-Diacyl-sn-glycerol(20:5(5Z,8Z,11Z,14Z,17Z)/20:5(5Z,8Z,11Z,14Z,17Z)) + Phosphatidylcholine(18:1(9Z)/22:6(4Z,7Z,10Z,13Z,16Z,19Z)) = 1-18:1(9Z)-2-lysophosphatidylcholine + Triacylglycerol (20:5(5Z,8Z,11Z,14Z,17Z)/20:5(5Z,8Z,11Z,14Z,17Z)/22:6(4Z,7Z,10Z,13Z,16Z,19Z))
Not balanced or not checked.
Compounds:
- 1,2-Diacyl-sn-glycerol(20:5(5Z,8Z,11Z,14Z,17Z)/20:5(5Z,8Z,11Z,14Z,17Z)) (MNXM1091561; biggM:12dgr205n3)
- Phosphatidylcholine(18:1(9Z)/22:6(4Z,7Z,10Z,13Z,16Z,19Z)) (MNXM1093775; biggM:pc1819Z226n3)
- 1-18:1(9Z)-2-lysophosphatidylcholine (MNXM1091652; biggM:1agpc181)
- Triacylglycerol (20:5(5Z,8Z,11Z,14Z,17Z)/20:5(5Z,8Z,11Z,14Z,17Z)/22:6(4Z,7Z,10Z,13Z,16Z,19Z)) (MNXM1094233; biggM:tag205n3205n3226n3)

The same reaction in each source database:
- BiGG PLDAGAT_EPA_EPA_DHA_PC_5_c (Phospholipid: diacylglycerol acyltransferase (20:5(5Z,8Z,11Z,14Z,17Z)/20:5(5Z,8Z,11Z,14Z,17Z)/22:6(4Z,7Z,10Z,13Z,16Z,19Z))): 1-18:1(9Z)-2-lysophosphatidylcholine + Triacylglycerol (20:5(5Z,8Z,11Z,14Z,17Z)/20:5(5Z,8Z,11Z,14Z,17Z)/22:6(4Z,7Z,10Z,13Z,16Z,19Z)) = 1,2-Diacyl-sn-glycerol(20:5(5Z,8Z,11Z,14Z,17Z)/20:5(5Z,8Z,11Z,14Z,17Z)) + Phosphatidylcholine(18:1(9Z)/22:6(4Z,7Z,10Z,13Z,16Z,19Z))
